Candidate Homo sapiens genes, from OCR of the figure and alias matching: EBI3, CD4, FAS, STAT3, GATA3, STAT1, TNF, STAT2, STAT4, GZMB

Caption: Schematic diagram of some immune cells regulated by IL-27. The secretion of IL-27 can be observed in various immune cells, including dendritic cells, monocytes, macrophages, plasma cells, and natural killer cells. IL-27 is a heterodimeric cytokine consisting of two subunits: EBI-3 and P28. The receptor for IL-27 is composed of WSX-1 (IL-27Rα) and gp130. Upon receptor activation, it exerts regulatory effects on downstream immune cells through JAK/STATs, MAPK pathways, as well as other signaling cascades that remain to be elucidated. IL-27 is a unique bidirectional regulator of inflammation, exerting a broad and significant regulatory role in diverse immune cell populations. It has the ability to activate STAT3, inhibit Fas-mediated apoptosis of CD4+T cells, and promote the expansion of CD4+T cells. Additionally, IL-27 facilitates the differentiation of Th0 cells into Th1 while suppressing their differentiation into Th2 by inhibiting GATA-3 expression through the STAT1 pathway. Moreover, IL-27 can impede the differentiation of Th0 cells into Th17 via activation of the STAT1 pathway. The stimulation of IL-27 can induce B cells to secrete T-bet and IgG2a, while inhibiting the secretion of IgG1 by B cells through STAT1 signaling. The expression of T-bet and GzmB in NK cells was promoted by IL-27 via the STAT1/3 pathway, thereby augmenting the functionality of NK cells through stimulation of IFN-γ secretion mediated by the STAT1 signal. The activation of STAT1/2/3/4/5 signaling in CD8+T cells by IL-27 leads to the direct release of Prf and GzmB, enabling the killing of tumor cells. The activation of STAT1 in macrophages by IL-27 leads to the augmentation of TLR-induced reduction in IL-10 and inflammation. Simultaneously, it attenuates the impact of TNF-α on human macrophages, thereby exerting an anti-inflammatory effect through a feedback mechanism. The expression of TLR4 in monocytes can be enhanced by IL-27 through the activation of STAT3/NF-κB signaling pathway, leading to the upregulation of downstream IL-6 and TNF-α expression. The expression of programmed death-related factor B7-H1 in DC can be up-regulated by IL-27, thereby inhibiting its function in promoting T cell proliferation
Paper: Revisiting the role of IL-27 in obesity-related metabolic diseases: safeguard or perturbation?. Jinyang An, et al. Front Immunol. 2024;15(NA). PMC11792170, F1
Pathway figure: Some immune cells regulated by IL-27
